Pathway figure: IMPAIRED HOMOCYSTEINE TRANSSULFURATION IS AN INDICATOR OF ALCOHOLIC LIVER DISEASE
Paper: IMPAIRED HOMOCYSTEINE TRANSSULFURATION IS AN INDICATOR OF ALCOHOLIC LIVER DISEASE. Valentina Medici, et al. J Hepatol. ;53(3):551-557. PMC2923260, F1

Caption: Homocysteine in the liver is converted to methionine by two reactions: methionine synthase (MS) (a) and betaine homocysteine methionine transferase (BHMT) (b). 5-methyltetrahydrofolate (MTHF) is a substrate for MS which produces tetrahydrofolate (THF). BHMT uses betaine as a substrate with production of dimethylglycine (DMG). Methionine is converted by methionine adenosyltransferase (MAT) (c) to S-adenosylmethionine (SAM), which is irreversibly converted to S-adenosylhomocysteine (SAH) by donating its methyl moiety to DNA methyltransferases (DNMTs) (d). SAH hydrolase (e) regulates the bi-directional reaction that leads to the synthesis of homocysteine from SAH or vice versa. The transsulfuration pathway is regulated by the vitamin B6-dependent enzymes cystathionine β synthase (f) and cystathionase (g) which both catalyze irreversible reactions. Alpha-aminobutyric acid (abu) is the collateral product of the reaction catalyzed by cystathionase.
